MNXR192535: Dehydroascorbate transport (uniport)

Reaction: L-dehydroascorbic acid (MNXM1108062) [side 1] = L-dehydroascorbic acid (MNXM1108062) [side 2]
Mass and charge balanced. Transport between compartments.

The same reaction in each source database:
- BiGG DHAAt1r (Dehydroascorbate transport (uniport)): Dehydroascorbate [cytosol] = Dehydroascorbate [extracellular]
- BiGG DHASCBt_u (Dehydroascorbate exchange, thylakoid): Dehydroascorbate [chloroplast] = Dehydroascorbate [u]
- BiGG DHDASCBtm (Dehydroascorbate transport in mitochondria): Dehydroascorbate [mitochondrion] = Dehydroascorbate [cytosol]
- BiGG EX_dhdascb_e (Dehydroascorbate exchange): Dehydroascorbate [model boundary] = Dehydroascorbate [extracellular]
- ModelSEED rxn33215 (TR_met929_c_m): Dehydroascorbate [inside] = Dehydroascorbate [outside]
- ModelSEED rxn33217 (TR_met929_c_p): Dehydroascorbate [inside] = Dehydroascorbate [outside]
- VMH DHAAt1r: dehydroascorbide(1-) [extracellular] => dehydroascorbide(1-) [cytosol]
